Organism: Bos taurus
Type: enzyme
EC: 3.1.4.11
General function: Involved in calcium ion binding
Specific function: Hydrolyzes the phosphatidylinositol 4,5-bisphosphate (PIP2) to generate 2 second messenger molecules diacylglycerol (DAG) and inositol 1,4,5-trisphosphate (IP3). DAG mediates the activation of protein kinase C (PKC), while IP3 releases Ca(2+) from intracellular stores. Required for acrosome reaction in sperm during fertilization, probably by acting as an important enzyme for intracellular Ca(2+) mobilization in the zona pellucida-induced acrosome reaction. May play a role in cell growth. Modulates the liver regeneration in cooperation with nuclear PKC. Overexpression up-regulates the Erk signaling pathway and proliferation (By similarity).

Associated metabolites:
Inositol 1,4,5-trisphosphate

Protein: 1-phosphatidylinositol-4,5-bisphosphate phosphodiesterase delta-4 (gene PLCD4, UniProt P21671, BMDBP00073)